Characterised fungal biosynthetic genes: UCS1025A (FunBGCs)

Organism: Acremonium sp. KY4917

Genes, in cluster order
- ucsM (QBC88157.1; 599 aa, +): major facilitator superfamily transporter UcsM